Hasubanonine
KEGG compound C09459

[Properties]
* Formula: C21H27NO5
* Exact mass: 373.1889
* Mol weight: 373.44

[Classification]
* Phytochemical compounds > Alkaloids > Alkaloids derived from tyrosine > Isoquinoline alkaloids

[Cross-references]
* CAS: 1805-85-2
* PubChem: 11650
* ChEBI: 5629
* KNApSAcK: C00001864
* NIKKAJI: J17.191C
